methylated-DNA--[protein]-cysteine S-methyltransferase
Rhea reaction RHEA:24000

Enzyme classification: EC 2.1.1.63, methylated-DNA--[protein]-cysteine S-methyltransferase
Equation: a 6-O-methyl-2'-deoxyguanosine in DNA + L-cysteinyl-[protein] = S-methyl-L-cysteinyl-[protein] + a 2'-deoxyguanosine in DNA
Left side:
- a 6-O-methyl-2'-deoxyguanosine in DNA: GENERIC:11368; reactive part 6-O-methyl dGMP residue (CHEBI:85448)
- L-cysteinyl-[protein]: GENERIC:10131; reactive part L-cysteine residue (CHEBI:29950)
Right side:
- S-methyl-L-cysteinyl-[protein]: GENERIC:10132; reactive part S-methyl-L-cysteine residue (CHEBI:82612)
- a 2'-deoxyguanosine in DNA: GENERIC:11367; reactive part dGMP residue (CHEBI:85445)
Reaction SMILES (left to right): *O[C@H]1C[C@H](N2C=NC3=C2N=C(N)N=C3OC)O[C@@H]1COP(*)(=O)[O-].*N[C@@H](CS)C(*)=O>>*N[C@@H](CSC)C(*)=O.*O[C@H]1C[C@H](N2C=NC3=C2N=C(N)NC3=O)O[C@@H]1COP(*)(=O)[O-]
Status: approved, chemically balanced.
Gene Ontology function: GO:0003908 methylated-DNA-[protein]-cysteine S-methyltransferase activity
Cross-references: EcoCyc 2.1.1.63-RXN; MetaCyc 2.1.1.63-RXN; KEGG R04314

Enzymes curated in Swiss-Prot (56 proteins, 53 organisms):
- Bacillus subtilis (strain 168): ogt, Methylated-DNA--protein-cysteine methyltransferase, constitutive (P11742; experimental; PMID:3100503); adaB, Methylated-DNA--protein-cysteine methyltransferase, inducible (P19220; experimental; PMID:3100503)
- Escherichia coli (strain K12): ada, Bifunctional transcriptional activator/DNA repair enzyme Ada (P06134; experimental; PMID:2987862); ogt, Methylated-DNA--protein-cysteine methyltransferase (P0AFH0; by sequence model)
- Methanocaldococcus jannaschii (strain ATCC 43067 / DSM 2661 / JAL-1 / JCM 10045 / NBRC 100440) (Methanococcus jannaschii): ogt, Methylated-DNA--protein-cysteine methyltransferase (Q58924; experimental; PMID:16826543)
- Saccharomyces cerevisiae (strain ATCC 204508 / S288c) (Baker's yeast): MGT1, Methylated-DNA--protein-cysteine methyltransferase (P26188; experimental; PMID:1993655, PMID:2065659)
- Thermococcus kodakarensis (strain ATCC BAA-918 / JCM 12380 / KOD1) (Pyrococcus kodakaraensis (strain KOD1)): ogt, Methylated-DNA--protein-cysteine methyltransferase (O74023; experimental; PMID:9613574)
- Acanthamoeba polyphaga mimivirus (APMV): MGMT, Probable methylated-DNA--protein-cysteine methyltransferase (Q5UNU9; by sequence model)
- Archaeoglobus fulgidus (strain ATCC 49558 / DSM 4304 / JCM 9628 / NBRC 100126 / VC-16): ogt, Methylated-DNA--protein-cysteine methyltransferase (O27970; by sequence model)
- Bos taurus (Bovine): MGMT, Methylated-DNA--protein-cysteine methyltransferase (P29177; by sequence model)
- Candida albicans (strain SC5314 / ATCC MYA-2876) (Yeast): MGT1, Methylated-DNA--protein-cysteine methyltransferase (Q5A0Y8; by sequence model)
- Candida glabrata (strain ATCC 2001 / BCRC 20586 / JCM 3761 / NBRC 0622 / NRRL Y-65 / CBS 138) (Yeast) (Nakaseomyces glabratus): MGT1, Methylated-DNA--protein-cysteine methyltransferase (Q6FNR0; by sequence model)
- Canis lupus familiaris (Dog) (Canis familiaris): MGMT, Methylated-DNA--protein-cysteine methyltransferase (Q6TDU1; by sequence model)
- Cricetulus griseus (Chinese hamster) (Cricetulus barabensis griseus): MGMT, Methylated-DNA--protein-cysteine methyltransferase (P26186; by sequence model)
- Debaryomyces hansenii (strain ATCC 36239 / CBS 767 / BCRC 21394 / JCM 1990 / NBRC 0083 / IGC 2968) (Yeast) (Torulaspora hansenii): MGT1, Methylated-DNA--protein-cysteine methyltransferase (Q6BVY4)
- Haemophilus influenzae (strain ATCC 51907 / DSM 11121 / KW20 / Rd): ogt, Methylated-DNA--protein-cysteine methyltransferase (P44687; by sequence model)
- Homo sapiens (Human): MGMT, Methylated-DNA--protein-cysteine methyltransferase (P16455; by sequence model)
- Kluyveromyces lactis (strain ATCC 8585 / CBS 2359 / DSM 70799 / NBRC 1267 / NRRL Y-1140 / WM37) (Yeast) (Candida sphaerica): MGT1, Methylated-DNA--protein-cysteine methyltransferase (Q6CPW2; by sequence model)
- Lodderomyces elongisporus (strain ATCC 11503 / CBS 2605 / JCM 1781 / NBRC 1676 / NRRL YB-4239) (Yeast) (Saccharomyces elongisporus): MGT1, Methylated-DNA--protein-cysteine methyltransferase (A5E7M8; by sequence model)
- Metallosphaera sedula (strain ATCC 51363 / DSM 5348 / JCM 9185 / NBRC 15509 / TH2): ogt, Methylated-DNA--protein-cysteine methyltransferase (A4YH39; by sequence model)
- Methanocaldococcus vulcanius (strain ATCC 700851 / DSM 12094 / M7) (Methanococcus vulcanius): ogt, Methylated-DNA--protein-cysteine methyltransferase (C9RE37; by sequence model)
- Methanopyrus kandleri (strain AV19 / DSM 6324 / JCM 9639 / NBRC 100938): ogt, Methylated-DNA--protein-cysteine methyltransferase (Q8TZ11; by similarity)
- Methanosarcina acetivorans (strain ATCC 35395 / DSM 2834 / JCM 12185 / C2A): ogt, Methylated-DNA--protein-cysteine methyltransferase (Q8TI34; by sequence model)
- Methanosarcina barkeri (strain Fusaro / DSM 804): ogt, Methylated-DNA--protein-cysteine methyltransferase (Q46EW4; by sequence model)
- Methanosarcina mazei (strain ATCC BAA-159 / DSM 3647 / Goe1 / Go1 / JCM 11833 / OCM 88) (Methanosarcina frisia): ogt, Methylated-DNA--protein-cysteine methyltransferase (Q8PY44; by sequence model)
- Methanothermobacter thermautotrophicus (strain ATCC 29096 / DSM 1053 / JCM 10044 / NBRC 100330 / Delta H) (Methanobacterium thermoautotrophicum): ogt, Methylated-DNA--protein-cysteine methyltransferase (O26715; by sequence model)
- Mus musculus (Mouse): Mgmt, Methylated-DNA--protein-cysteine methyltransferase (P26187; by sequence model)
- Mycobacterium bovis (strain ATCC BAA-935 / AF2122/97): ogt, Methylated-DNA--protein-cysteine methyltransferase (P0A697; by sequence model)
- Mycobacterium leprae (strain TN): ogt, Methylated-DNA--protein-cysteine methyltransferase (P52982; by sequence model)
- Mycobacterium tuberculosis (strain ATCC 25618 / H37Rv): ogt, Methylated-DNA--protein-cysteine methyltransferase (P9WJW5; by sequence model)
- Mycobacterium tuberculosis (strain CDC 1551 / Oshkosh): ogt, Methylated-DNA--protein-cysteine methyltransferase (P9WJW4; by sequence model)
- Mycolicibacterium paratuberculosis (strain ATCC BAA-968 / K-10) (Mycobacterium paratuberculosis): ogt, Methylated-DNA--protein-cysteine methyltransferase (Q9ZET8; by sequence model)
- Pyrobaculum aerophilum (strain ATCC 51768 / DSM 7523 / JCM 9630 / CIP 104966 / NBRC 100827 / IM2): ogt, Methylated-DNA--protein-cysteine methyltransferase (O93728; by similarity)
- Pyrococcus abyssi (strain GE5 / Orsay): ogt, Methylated-DNA--protein-cysteine methyltransferase (Q9V1N7; by similarity)
- Pyrococcus furiosus (strain ATCC 43587 / DSM 3638 / JCM 8422 / Vc1): ogt, Methylated-DNA--protein-cysteine methyltransferase (Q8TZV2; by sequence model)
- Pyrococcus horikoshii (strain ATCC 700860 / DSM 12428 / JCM 9974 / NBRC 100139 / OT-3): ogt, Methylated-DNA--protein-cysteine methyltransferase (O59499; by similarity)
- Pyrococcus sp. (strain NA2): ogt, Methylated-DNA--protein-cysteine methyltransferase (F4HK38; by similarity)
- Rattus norvegicus (Rat): Mgmt, Methylated-DNA--protein-cysteine methyltransferase (P24528; by sequence model)
- Saccharolobus islandicus (strain L.S.2.15 / Lassen #1) (Sulfolobus islandicus): ogt, Methylated-DNA--protein-cysteine methyltransferase (C3MKT6; by sequence model)
- Saccharolobus islandicus (strain M.14.25 / Kamchatka #1) (Sulfolobus islandicus): ogt, Methylated-DNA--protein-cysteine methyltransferase (C3MUC6; by sequence model)
- Saccharolobus islandicus (strain M.16.27) (Sulfolobus islandicus): ogt, Methylated-DNA--protein-cysteine methyltransferase (C3N1B4; by sequence model)
- Saccharolobus islandicus (strain M.16.4 / Kamchatka #3) (Sulfolobus islandicus): ogt, Methylated-DNA--protein-cysteine methyltransferase (C4KKV8; by sequence model)
- Saccharolobus islandicus (strain Y.G.57.14 / Yellowstone #1) (Sulfolobus islandicus): ogt, Methylated-DNA--protein-cysteine methyltransferase (C3N9B4; by sequence model)
- Saccharolobus islandicus (strain Y.N.15.51 / Yellowstone #2) (Sulfolobus islandicus): ogt, Methylated-DNA--protein-cysteine methyltransferase (C3NMY2; by sequence model)
- Saccharolobus solfataricus (strain ATCC 35092 / DSM 1617 / JCM 11322 / P2) (Sulfolobus solfataricus): ogt, Methylated-DNA--protein-cysteine methyltransferase (Q97VW7; by sequence model)
- Saccharomyces cerevisiae (strain YJM789) (Baker's yeast): MGT1, Methylated-DNA--protein-cysteine methyltransferase (A6ZXD3; by similarity)
- Salmonella typhi: ogt, Methylated-DNA--protein-cysteine methyltransferase (P0A2U1; by sequence model)
- Salmonella typhimurium (strain LT2 / SGSC1412 / ATCC 700720): ogt, Methylated-DNA--protein-cysteine methyltransferase (P0A2U0; by sequence model); ada, Regulatory protein ada (P26189; by similarity)
- Scheffersomyces stipitis (strain ATCC 58785 / CBS 6054 / NBRC 10063 / NRRL Y-11545) (Yeast) (Pichia stipitis): MGT1, Methylated-DNA--protein-cysteine methyltransferase (A3LZM4; by sequence model)
- Shigella flexneri: ogt, Methylated-DNA--protein-cysteine methyltransferase (P0AFH1; by sequence model)
- Sulfolobus acidocaldarius (strain ATCC 33909 / DSM 639 / JCM 8929 / NBRC 15157 / NCIMB 11770): ogt, Methylated-DNA--protein-cysteine methyltransferase (Q4J9C6; by sequence model)
- Sulfurisphaera tokodaii (strain DSM 16993 / JCM 10545 / NBRC 100140 / 7) (Sulfolobus tokodaii): ogt, Methylated-DNA--protein-cysteine methyltransferase (Q973C7; by sequence model)
- Thermococcus barophilus (strain DSM 11836 / MP): ogt, Methylated-DNA--protein-cysteine methyltransferase (F0LIT8; by sequence model)
- Thermococcus gammatolerans (strain DSM 15229 / JCM 11827 / EJ3): ogt, Methylated-DNA--protein-cysteine methyltransferase (C5A3L5; by similarity)
- Thermococcus sibiricus (strain DSM 12597 / MM 739): ogt, Methylated-DNA--protein-cysteine methyltransferase (C6A382; by similarity)

Literature: PMID:7008792, PMID:2670886, PMID:1993655, PMID:2987862, PMID:2825131, PMID:1544541, PMID:7000780, PMID:2065659, PMID:2394694
